RHEA:50276: (14R,15S)-epoxy-(5Z,8Z,11Z)-eicosatrienoate + O2 = (12S)-hydroperoxy-(14R,15S)-epoxy-(5Z,8Z,10E)-eicosatrienoate

Left side:
- (14R,15S)-epoxy-(5Z,8Z,11Z)-eicosatrienoate [(14R,15S)-EET(1−)]: CHEBI:131965; formula C20H31O3, charge -1; SMILES CCCCC[C@@H]1O[C@@H]1C/C=C\C/C=C\C/C=C\CCCC(=O)[O-]
- O2 [dioxygen]: CHEBI:15379; formula O2, charge 0; SMILES O=O
Right side:
- (12S)-hydroperoxy-(14R,15S)-epoxy-(5Z,8Z,10E)-eicosatrienoate [(12S)-hydroperoxy-(14R,15S)-epoxy-(5Z,8Z,10E)-icosatrienoate]: CHEBI:132063; formula C20H31O5, charge -1; SMILES CCCCC[C@@H]1O[C@@H]1C[C@@H](/C=C/C=C\C/C=C\CCCC(=O)[O-])OO
Reaction SMILES (left to right): CCCCC[C@@H]1O[C@@H]1C/C=C\C/C=C\C/C=C\CCCC(=O)[O-].O=O>>CCCCC[C@@H]1O[C@@H]1C[C@@H](/C=C/C=C\C/C=C\CCCC(=O)[O-])OO
Status: approved, chemically balanced.

Enzymes curated in Swiss-Prot (10 proteins, 7 organisms):
- Homo sapiens (Human): ALOX15, Polyunsaturated fatty acid lipoxygenase ALOX15 (P16050; physiological direction left-to-right; experimental; PMID:25293588); ALOX12, Polyunsaturated fatty acid lipoxygenase ALOX12 (P18054; physiological direction left-to-right; by similarity)
- Mus musculus (Mouse): Alox15, Polyunsaturated fatty acid lipoxygenase ALOX15 (P39654; physiological direction left-to-right; by similarity); Alox12, Polyunsaturated fatty acid lipoxygenase ALOX12 (P39655; physiological direction left-to-right; experimental; PMID:25293588)
- Bos taurus (Bovine): ALOX15, Polyunsaturated fatty acid lipoxygenase ALOX15 (P27479; physiological direction left-to-right; by similarity)
- Oryctolagus cuniculus (Rabbit): ALOX15, Polyunsaturated fatty acid lipoxygenase ALOX15 (P12530; physiological direction left-to-right; by similarity)
- Pongo abelii (Sumatran orangutan) (Pongo pygmaeus abelii): ALOX15, Polyunsaturated fatty acid lipoxygenase ALOX15 (Q5RBE8; physiological direction left-to-right; by similarity)
- Rattus norvegicus (Rat): Alox12, Polyunsaturated fatty acid lipoxygenase ALOX12 (F1LQ70; physiological direction left-to-right; by similarity); Alox15, Polyunsaturated fatty acid lipoxygenase ALOX15 (Q02759; physiological direction left-to-right; by similarity)
- Sus scrofa (Pig): ALOX15, Polyunsaturated fatty acid lipoxygenase ALOX15 (P16469; physiological direction left-to-right; by similarity)

Literature: PMID:25293588
